O-isobutanoyl-(R)-carnitine(in) = O-isobutanoyl-(R)-carnitine(out)
Rhea reaction RHEA:74315

Left side:
- O-isobutanoyl-(R)-carnitine [O-isobutyryl-L-carnitine] (inside): CHEBI:84838; formula C11H21NO4, charge 0; SMILES CC(C)C(=O)O[C@H](CC(=O)[O-])C[N+](C)(C)C
Right side:
- O-isobutanoyl-(R)-carnitine [O-isobutyryl-L-carnitine] (outside): CHEBI:84838; formula C11H21NO4, charge 0; SMILES CC(C)C(=O)O[C@H](CC(=O)[O-])C[N+](C)(C)C
Reaction SMILES (left to right): CC(C)C(=O)O[C@H](CC(=O)[O-])C[N+](C)(C)C>>CC(C)C(=O)O[C@H](CC(=O)[O-])C[N+](C)(C)C
Status: approved, transport across a membrane, chemically balanced.
Specific form of: an O-acyl-(R)-carnitine(in) = an O-acyl-(R)-carnitine(out) (RHEA:74347)

Enzymes curated in Swiss-Prot (5 proteins, 5 organisms):
- Mus musculus (Mouse): Slc22a1, Solute carrier family 22 member 1 (O08966; experimental; PMID:28942964, PMID:34040533, PMID:35469921)
- Bos taurus (Bovine): SLC22A1, Solute carrier family 22 member 1 (A7MBE0; by similarity)
- Oryctolagus cuniculus (Rabbit): SLC22A1, Solute carrier family 22 member 1 (O77504; by similarity)
- Rattus norvegicus (Rat): Slc22a1, Solute carrier family 22 member 1 (Q63089; by similarity)
- Sus scrofa (Pig): SLC22A1, Solute carrier family 22 member 1 (Q863T6; by similarity)

Literature: PMID:34040533
